Regulon: Fnr regulon
Species: Photorhabdus luminescens subsp. laumondii TTO1
Database: RegPrecise 3
Biological process: Energy metabolism; Anaerobic metabolism
Effector: Oxygen
Regulator family: CRP
Regulator locus tag: plu2179
Regulog: Fnr - Enterobacteriales
Regulator type: Transcription factor
Regulation mode: activator (repressor)
Size: 92 genes in 37 operons
Method: comparative genomics reconstruction; positions are relative to the first gene's start codon

Regulated operons:
- upp. Site: TTGATGAAAATCAA at -103 (score 5.1). Genes: upp (plu2759): Uracil phosphoribosyltransferase (EC 2.4.2.9).
- nuoA-nuoB-nuoD-nuoE-nuoF-nuoG-nuoH-nuoI-nuoJ-nuoK-nuoL-nuoM-nuoN. Site: TTGTTATTTGTAAA at -207 (score 3.8). Genes: nuoA (plu3089): NADH ubiquinone oxidoreductase chain A (EC 1.6.5.3); nuoB (plu3088): NADH-ubiquinone oxidoreductase chain B (EC 1.6.5.3); nuoD (plu3087): NADH-ubiquinone oxidoreductase chains C and D (EC 1.6.5.3); nuoE (plu3086): NADH-ubiquinone oxidoreductase chain E (EC 1.6.5.3); nuoF (plu3085): NADH-ubiquinone oxidoreductase chain F (EC 1.6.5.3); nuoG (plu3084): NADH-ubiquinone oxidoreductase chain G (EC 1.6.5.3); nuoH (plu3083): NADH-ubiquinone oxidoreductase chain H (EC 1.6.5.3); nuoI (plu3082): NADH-ubiquinone oxidoreductase chain I (EC 1.6.5.3); nuoJ (plu3081): NADH-ubiquinone oxidoreductase chain J (EC 1.6.5.3); nuoK (plu3080): NADH-ubiquinone oxidoreductase chain K (EC 1.6.5.3); nuoL (plu3079): NADH-ubiquinone oxidoreductase chain L (EC 1.6.5.3); nuoM (plu3078): NADH-ubiquinone oxidoreductase chain M (EC 1.6.5.3); nuoN (plu3077): NADH-ubiquinone oxidoreductase chain N (EC 1.6.5.3).
- ung. Site: TTGATTCAGAACAG at -233 (score 4.1). Genes: ung (plu3371): Uracil-DNA glycosylase (EC 3.2.2.27).
- sdhC-sdhD-sdhA-sdhB. Site: TTGTGAAAAAACAA at -127 (score 4). Genes: sdhC (plu1426): Succinate dehydrogenase cytochrome b-556 subunit; sdhD (plu1427): Succinate dehydrogenase hydrophobic membrane anchor protein; sdhA (plu1428): Succinate dehydrogenase flavoprotein subunit (EC 1.3.99.1); sdhB (plu1429): Succinate dehydrogenase iron-sulfur protein (EC 1.3.99.1).
- atpI-atpB-atpE-atpF-atpH-atpA-atpG-atpD-atpC. Site: ATTATTAAAAACAA at -225 (score 3.9). Genes: atpI (plu0047): ATP synthase protein I; atpB (plu0046): ATP synthase A chain (EC 3.6.3.14); atpE (plu0045): ATP synthase C chain (EC 3.6.3.14); atpF (plu0044): ATP synthase B chain (EC 3.6.3.14); atpH (plu0043): ATP synthase delta chain (EC 3.6.3.14); atpA (plu0042): ATP synthase alpha chain (EC 3.6.3.14); atpG (plu0041): ATP synthase gamma chain (EC 3.6.3.14); atpD (plu0040): ATP synthase beta chain (EC 3.6.3.14); atpC (plu0039): ATP synthase epsilon chain (EC 3.6.3.14).
- ackA. Site: ATGATGTTAATCAT at -117 (score 4.1). Genes: ackA (plu3095): Acetate kinase (EC 2.7.2.1).
- glpT-glpQ. Site: TTGATAAAGAACAG at -306 (score 4.2). Genes: glpT (plu4119): Glycerol-3-phosphate transporter; glpQ (plu4120): Glycerophosphoryl diester phosphodiesterase, periplasmic (EC 3.1.4.46).
- nqrA-nqrB-nqrC-nqrD-nqrE-nqrF. Site: TTGAACTAAATCAC at -205 (score 4.1). Genes: nqrA (plu1196): Na-translocating NADH-quinone reductase, subunit A (EC 1.6.5.-); nqrB (plu1197): Na-translocating NADH-quinone reductase, subunit B (EC 1.6.5.-); nqrC (plu1198): Na-translocating NADH-quinone reductase, subunit C (EC 1.6.5.-); nqrD (plu1199): Na-translocating NADH-quinone reductase, subunit D (EC 1.6.5.-); nqrE (plu1200): Na-translocating NADH-quinone reductase, subunit E (EC 1.6.5.-); nqrF (plu1201): Na-translocating NADH-quinone reductase, subunit F (EC 1.6.5.-).
- dcuA. Site: TTGAATATAATAAA at -136 (score 3.7). Genes: dcuA (plu4138): Anaerobic C4-dicarboxylate transporter.
- feoA-feoB-feoC. Site: TGGATGCAAATCAT at -206 (score 3.5). Genes: feoA (plu0209): Ferrous iron transport protein A; feoB (plu0208): Ferrous iron transport protein B; feoC (plu0207): Ferrous iron-sensisng transcriptional regulator FeoC, FeoC family.
- aceB-aceA-aceK. Site:  at -61 (score 4). Genes: aceB (plu4396): Malate synthase (EC 2.3.3.9); aceA (plu4395): Isocitrate lyase (EC 4.1.3.1); aceK (plu4394): Isocitrate dehydrogenase phosphatase (EC 2.7.11.5)/kinase (EC 3.1.3.-).
- adhE. Site: GTGATTAAGATCAA at -134 (score 4.5). Genes: adhE (plu2496): Alcohol dehydrogenase (EC 1.1.1.1); Acetaldehyde dehydrogenase (EC 1.2.1.10).
- malP-malQ. Site: ATGATTTATTTCAT at -359 (score 3.8). Genes: malP (plu0470): Maltodextrin phosphorylase (EC 2.4.1.1); malQ (plu0469): 4-alpha-glucanotransferase (amylomaltase) (EC 2.4.1.25).
- pfkA. Site: TTGATCTCAAAAAA at -203 (score 4.1). Genes: pfkA (plu4774): 6-phosphofructokinase (EC 2.7.1.11).
- frdA-frdB-frdC-frdD. Site:  at -239 (score 4.1). Genes: frdA (plu4124): Succinate dehydrogenase flavoprotein subunit (EC 1.3.99.1); frdB (plu4125): Succinate dehydrogenase iron-sulfur protein (EC 1.3.99.1); frdC (plu4126): Fumarate reductase subunit C; frdD (plu4127): Fumarate reductase subunit D.
- purM-purN. Site: TTGATTTTCATCAA at -137 (score 5.2). Genes: purM (plu2760): Phosphoribosylformylglycinamidine cyclo-ligase (EC 6.3.3.1); purN (plu2761): Phosphoribosylglycinamide formyltransferase (EC 2.1.2.2).
- gltB-gltD. Sites: GTGATATAAATCAC at -362 (score 4.1); CTGATCTATATCAC at -334 (score 4.1). Genes: gltB (plu4009): Glutamate synthase [NADPH] large chain (EC 1.4.1.13); gltD (plu4010): Glutamate synthase [NADPH] small chain (EC 1.4.1.13).
- acnA. Site: TTGATTTAAAAAAA at 7 (score 4.6). Genes: acnA (plu2432): Aconitate hydratase (EC 4.2.1.3); 2-methylisocitrate dehydratase (EC 4.2.1.99).
- ansB. Site: TTTATTGTTATCAT at -55 (score 3.7). Genes: ansB (plu1616): L-asparaginase (EC 3.5.1.1).
- pstS-pstC-pstA-pstB-phoU. Site: TTGTTGATTCTCAA at -33 (score 3.9). Genes: pstS (plu0214): Phosphate ABC transporter, periplasmic phosphate-binding protein PstS (TC 3.A.1.7.1); pstC (plu0215): Phosphate transport system permease protein PstC (TC 3.A.1.7.1); pstA (plu0216): Phosphate transport system permease protein PstA (TC 3.A.1.7.1); pstB (plu0217): Phosphate transport ATP-binding protein PstB (TC 3.A.1.7.1); phoU (plu0218): Phosphate transport system regulatory protein PhoU.
- icdA. Site: TTGTTAAATATCAA at -249 (score 4.8). Genes: icdA (plu2801): Isocitrate dehydrogenase (EC 1.1.1.42).
- gltA. Site: TTGATGACAAAGAA at -110 (score 3.6). Genes: gltA (plu1425): Citrate synthase (EC 2.3.3.1).
- gltA. Site: CCTATTTAAATCAA at -56 (score 3.8). Genes: gltA (plu3138): Citrate synthase (EC 2.3.3.1).
- nrdD-nrdG. Site: TTGTTTCAGATCAA at -160 (score 4.7). Genes: nrdD (plu4499): Ribonucleotide reductase of class III (anaerobic), large subunit (EC 1.17.4.2); nrdG (plu4500): Ribonucleotide reductase of class III (anaerobic), activating protein (EC 1.97.1.4).
- ndh. Site: TTGATGTTGTTCAA at -150 (score 4.2). Genes: ndh (plu2821): NADH dehydrogenase (EC 1.6.99.3).
- focA-pflB. Sites: TTTATTTGCAACAA at -267 (score 4.1); TTTATTAAAATCAA at -159 (score 4.7); ATGATCTATATCAA at -84 (score 4.9). Genes: focA (plu1614): Formate efflux transporter (TC 2.A.44 family); pflB (plu1613): Pyruvate formate-lyase (EC 2.3.1.54).
- pepT. Site: TTGATGAAAAGCAT at -156 (score 3.8). Genes: pepT (plu2810): Tripeptide aminopeptidase (EC 3.4.11.4).
- cyoA-cyoB-cyoC-cyoD-cyoE. Site: TTGTGAGCTATCAA at -336 (score 3.8). Genes: cyoA (plu3875): Cytochrome O ubiquinol oxidase subunit II (EC 1.10.3.-); cyoB (plu3876): Cytochrome O ubiquinol oxidase subunit I (EC 1.10.3.-); cyoC (plu3877): Cytochrome O ubiquinol oxidase subunit III (EC 1.10.3.-); cyoD (plu3878): Cytochrome O ubiquinol oxidase subunit IV (EC 1.10.3.-); cyoE (plu3879): Heme O synthase, protoheme IX farnesyltransferase (EC 2.5.1.-) COX10-CtaB.
- aspA-dcuA. Sites: TTGATTTGGATGAA at -362 (score 4.2); ATCACATATATCAA at -198 (score 3.8). Genes: aspA (plu4137): Aspartate ammonia-lyase (EC 4.3.1.1); dcuA (plu4138): C4-dicarboxylate transporter DcuA.
- moeA-moeB. Site: TTGACAGTGGTCAA at -244 (score 3.9). Genes: moeA (plu1540): Molybdopterin biosynthesis protein MoeA; moeB (plu1539): Molybdopterin biosynthesis protein MoeB.
- moaA-moaC-moaD-moaE. Site: TCGTTTTACATTAA at -155 (score 3.7). Genes: moaA (plu1499): Molybdenum cofactor biosynthesis protein MoaA; moaC (plu1500): Molybdenum cofactor biosynthesis protein MoaC; moaD (plu1501): Molybdenum cofactor biosynthesis protein MoaD; moaE (plu1502): Molybdenum cofactor biosynthesis protein MoaE.
- gdhA. Site: ATGATGAATGACAA at -272 (score 4). Genes: gdhA (plu0122): NADP-specific glutamate dehydrogenase (EC 1.4.1.4).
- sodA. Site: TTATGTCAAATCAA at -346 (score 3.6). Genes: sodA (plu0075): Manganese superoxide dismutase (EC 1.15.1.1).
- arcA. Site: TTGATGTACGTCAA at -282 (score 4.9). Genes: arcA (plu0562): Aerobic respiration control protein arcA.
- ubiC-ubiA. Site: TTATTTTTGGTCAA at -253 (score 3.8). Genes: ubiC (plu4378): Chorismate--pyruvate lyase (EC 4.1.3.40); ubiA (plu4377): 4-hydroxybenzoate polyprenyltransferase (EC 2.5.1.-).
- fnr. Site: TTGAAGGATATGAA at -35 (score 3.4). Genes: fnr (plu2179): Fumarate and nitrate reduction regulatory protein.
- ompW. Site: TTGATTTGGATCAA at -160 (score 5). Genes: ompW (plu2478): outer membrane protein W; colicin S4 receptor; putative transporter.
